Tyramine
Rattus norvegicus, Comparative Toxicogenomics Database, MeSH D014439

Tyramine results in decreased cleavage of protein:
- Gast (PMID 10332097)

Interactions in context:
- CAT protein results in decreased susceptibility to [Tyramine co-treated with Aluminum] (PMID 15526171)

Effects on cell and tissue processes:
- [Selenium deficiency affects amine metabolic process] which results in decreased abundance of Tyramine, in Heart (PMID 38796086)
- Tyramine results in increased positive regulation of glucose import (PMID 15000448)
- Linezolid promotes the reaction [Tyramine results in increased positive regulation of systemic arterial blood pressure], in Cardiovascular System (PMID 33913699)
- Tyramine results in increased positive regulation of systemic arterial blood pressure, in Cardiovascular System (PMID 33913699)
- Desipramine inhibits the reaction [Tyramine results in increased regulation of blood pressure], in Cardiovascular System (PMID 6244040)
- Maprotiline inhibits the reaction [Tyramine results in increased regulation of blood pressure], in Cardiovascular System (PMID 6244040)
- Mianserin inhibits the reaction [Tyramine results in increased regulation of blood pressure], in Cardiovascular System (PMID 6244040)
- Phentolamine inhibits the reaction [Tyramine results in increased regulation of blood pressure], in Cardiovascular System (PMID 6244040)
- Tyramine inhibits the reaction [Clonidine affects regulation of blood pressure], in Cardiovascular System (PMID 1171051)
- Tyramine results in increased regulation of blood pressure, in Cardiovascular System (PMID 6244040)
- Haloperidol inhibits the reaction [Tyramine results in increased regulation of heart rate], in Cardiovascular System (PMID 6619828)
- Tyramine results in increased regulation of heart rate, in Cardiovascular System (PMID 6619828)
- Tyramine results in increased vasoconstriction, in Carotid Arteries (PMID 2727987)
